als2a (ZFIN:ZDB-GENE-070402-2)
GO-CAM causal activity model. Organism: Danio rerio.

Annotated activities:
- als2a has guanyl-nucleotide exchange factor activity [sequence similarity: GO_REF:0000024]
- als2a acts causally upstream of or within vesicle organization [sequence similarity: GO_REF:0000024]
- als2a acts causally upstream of or within endosomal transport [sequence similarity: GO_REF:0000024]
- als2a acts causally upstream of or within axonogenesis [sequence similarity: GO_REF:0000024]
- als2a acts causally upstream of or within neuromuscular junction development [sequence similarity: GO_REF:0000024]
- als2a acts causally upstream of or within synaptic transmission, glutamatergic [sequence similarity: GO_REF:0000024]
- als2a has small GTPase binding [sequence similarity: GO_REF:0000024]
Other statements:
- als2a (located in axon) [sequence similarity: GO_REF:0000024]
- als2a (located in centrosome) [sequence similarity: GO_REF:0000024]
- als2a (located in cytoplasm) [sequence similarity: GO_REF:0000024]
- als2a (located in dendrite) [sequence similarity: GO_REF:0000024]
- als2a (located in dendritic spine) [sequence similarity: GO_REF:0000024]
- als2a (located in early endosome) [sequence similarity: GO_REF:0000024]
- als2a (located in neuronal cell body) [sequence similarity: GO_REF:0000024]
- als2a (located in postsynaptic density) [sequence similarity: GO_REF:0000024]